The mitochondrial FAS II pathway in yeast
Intersection of RNA Processing and the Type II Fatty Acid Synthesis Pathway in Yeast Mitochondria . Melissa S. Schonauer, et al. Mol Cell Biol. 2008 Nov;28(21):6646-6657. PMC2573234, F3

The mitochondrial FAS II pathway in yeast. Acyl carrier protein (ACP) () is depicted as a gray oval. Acetyl-CoA is converted to malonyl-CoA by acetyl-CoA carboxylase (Hfa1) (). The malonyl moiety is transferred onto ACP by malonyl-CoA:ACP transferase (Mct1) (). Acetyl-CoA (ACP) and malonyl-ACP are condensed by 3-ketoacyl-ACP synthase (Cem1) to form 3-ketoacyl-ACP (). It is not known whether acetyl-CoA or acetyl-ACP is utilized in the initiating condensation reaction, which is denoted by dotted arrows. The reduction to 3-hydroxyacyl-ACP is catalyzed by 3-ketoacyl:ACP-reductase (Oar1) (). The dehydration reaction producing trans-2-enoyl-ACP is catalyzed by 3-hydroxyacyl-thioester dehydratase (Htd2) (). Trans-2-enoyl-ACP is reduced by 2-enoyl thioester reductase (Etr1) (). The resulting acyl-ACP molecule is condensed with malonyl-ACP by Cem1, cyclically elongating the acyl chain by two carbon units to produce octanoic acid. It is unclear whether longer fatty acids are produced by the mitochondrial FAS II pathway in yeast. The letter “n” in the acyl chains signifies the number of cycles, with n = 0 representing the product of the initiating condensation reaction. Boldface C's denote the carbon atoms donated by malonyl-CoA in the most recent condensation reaction.

Text mining of the figure suggests these Homo sapiens genes: HTD2, NDUFAB1, CPAT1, PRG4, CMA1, SLC16A1, MCAT, MCTS1, OXSM, DECR1, CELF3, MECR
